Glycan: (Kdo)3
KEGG glycan G09250

## Properties
* Mass: 678.6
* Composition: (Kdo)3

## Cross-references
* CCSD
* GlyTouCan: G99675PH
* JCGGDB: JCGG-STR014590
